# dolichol phosphate-mannose mannosyltransferase
KEGG ortholog K23252
Symbol: aglS
EC: 2.4.1.-

## Functional classification
KEGG Orthology (KO) > Brite Hierarchies > Protein families: metabolism > Glycosyltransferases
Glycosyltransferases > N-Glycan biosynthesis > N-linked oligosaccharide

## References
Cohen-Rosenzweig C et al. AglS, a novel component of the Haloferax volcanii N-glycosylation pathway, is a dolichol phosphate-mannose mannosyltransferase. J Bacteriol 194:6909-16 (2012) doi:10.1128/JB.01716-12
